MNXR194063: reaction in the MetaNetX namespace

Reaction: 2-oxoglutarate (MNXM1368744) + gibberellin A12 aldehyde (MNXM525869) + O2 (MNXM735438) = CO2 (MNXM13) + H(+) (MNXM1) + succinate (MNXM25) + gibberellin A12 (MNXM496901)
Mass and charge balanced.
Compounds:
- 2-oxoglutarate (MNXM1368744; chebi:16810), C5H4O5, charge -2, SMILES O=C([O-])CCC(=O)C(=O)[O-]
- gibberellin A12 aldehyde (MNXM525869; chebi:57432), C20H27O3, charge -1, SMILES C=C1C[C@]23C[C@H]1CC[C@H]2[C@]1(C)CCC[C@@](C)(C(=O)[O-])[C@H]1[C@@H]3C=O
- O2 (MNXM735438; chebi:15379), O2, charge 0, SMILES O=O
- CO2 (MNXM13; chebi:16526), CO2, charge 0, SMILES O=C=O
- H(+) (MNXM1; mnx:PROTON), H, charge 1, SMILES [H+]
- succinate (MNXM25; chebi:30031), C4H4O4, charge -2, SMILES O=C([O-])CCC(=O)[O-]
- gibberellin A12 (MNXM496901; chebi:58627), C20H26O4, charge -2, SMILES C=C1C[C@]23C[C@H]1CC[C@H]2[C@]1(C)CCC[C@@](C)(C(=O)[O-])[C@H]1[C@@H]3C(=O)[O-]

The same reaction in each source database:
- Rhea 60812: gibberellin A12 aldehyde + 2-oxoglutarate + O2 = gibberellin A12 + succinate + CO2 + H(+)
